Pathway figure: Mu-Opioid Receptors Transiently Activate the Akt-nNOS Pathway to Produce Sustained Potentiation of PKC-Mediated NMDAR-CaMKII Signaling
Paper: Mu-Opioid Receptors Transiently Activate the Akt-nNOS Pathway to Produce Sustained Potentiation of PKC-Mediated NMDAR-CaMKII Signaling. Pilar Sánchez-Blázquez, et al. PLoS One. 2010;5(6):e11278. PMC2890584, F6
Possible Homo sapiens genes, matched automatically to the figure's text: PDK1, HINT1, PDK2, SRC

Caption: See for details.
